# DHX33
Organism: Homo sapiens
Identifier: Q9H6R0
Protein name: ATP-dependent RNA helicase DHX33

Regulation collected from pathway and interaction resources:
- USP36 (Ubiquitin carboxyl-terminal hydrolase 36) activates DHX33 [HINT, IntAct, SIGNOR; PMID 19615732, 33961781, 35271311, 29273634]
- Signalling regulators without a cited paper, each activates DHX33: RNASE4, RNASEL [KEGG]

Intercellular roles and location: intracellular